Reaction: Ferroxamine [side 1] = Ferroxamine [side 2]
Mass and charge balanced. Transport between compartments.

The same reaction in each source database:
- BiGG: Generic ferrioxamine-Fe-III [model boundary] = Generic ferrioxamine-Fe-III [extracellular]

Names: Ferroxamine exchange

Source identifiers: BiGG EX_feoxam_e
MetaNetX MNXR99567
